An enzyme

[Reaction]
ATP + UDP-N-acetyl-alpha-D-muramoyl-L-alanyl-D-glutamate + D-lysine = ADP + phosphate + UDP-N-acetyl-alpha-D-muramoyl-L-alanyl-gamma-D-glutamyl-Nepsilon-D-lysine

[Reactions in KEGG]
ATP + UDP-N-acetylmuramoyl-L-alanyl-D-glutamate + D-Lysine <=> ADP + Orthophosphate + N6-(UDP-N-acetyl-alpha-D-muramoyl-L-alanyl-gamma-D-glutamyl)-D-lysine (R09596)

[Substrates]
ATP; UDP-N-acetyl-alpha-D-muramoyl-L-alanyl-D-glutamate; D-lysine

[Products]
ADP; phosphate; UDP-N-acetyl-alpha-D-muramoyl-L-alanyl-gamma-D-glutamyl-Nepsilon-D-lysine

This enzyme is UDP-N-acetylmuramoyl-L-alanyl-D-glutamate---D-lysine ligase.
EC 6.3.2.37
Class: Ligases > Forming carbon-nitrogen bonds > Acid-D-amino-acid ligases (peptide synthases)
Systematic name: UDP-N-acetyl-alpha-D-muramoyl-L-alanyl-D-glutamate:D-lysine gamma-ligase (ADP-forming)
Also called: UDP-MurNAc-L-Ala-D-Glu:D-Lys ligase; D-lysine-adding enzyme

[Comment]
Involved in the synthesis of cell-wall peptidoglycan. The D-lysine is attached to the peptide chain at the N6 position. The enzyme from Thermotoga maritima also performs the reaction of EC 6.3.2.7, UDP-N-acetylmuramoyl-L-alanyl-D-glutamate---L-lysine ligase.

[History]
EC 6.3.2.37 created 2011, modified 2015

[References]
Boniface A et al. The MurE synthetase from Thermotoga maritima is endowed with an unusual D-lysine  adding activity. J Biol Chem 281:15680-6 (2006) PMID:16595662
